# PrpR regulon

Organism: Alteromonadales bacterium TW-7
Source: RegPrecise 3
Regulator type: Transcription factor
Regulation mode: repressor
Size: 5 genes in 1 operons
Method: comparative genomics reconstruction; positions are relative to the first gene's start codon

Regulated operons:
- prpR-prpB-prpC-acnD-prpF. Sites: GCTGTCGACACT at -175 (score 4.2); AGTGTCGACAAT at -113 (score 5.3); ATTGTCGACAAT at -26 (score 5.8). Genes: prpR (ATW7_14131): Propionate catabolism transcriptional regulator, GntR family; prpB (ATW7_14126): Methylisocitrate lyase (EC 4.1.3.30); prpC (ATW7_14121): 2-methylcitrate synthase (EC 2.3.3.5); acnD (ATW7_14116): Aconitate hydratase, predicted 2-methylcitrate dehydratase FeS dependent (EC 4.2.1.79); prpF (ATW7_14111): Aconitase accessory protein PrpF.

Biological process: Methylcitrate utilization
Effector: 2-methylcitrate
Regulator family: GntR/Others
Regulator locus tag: ATW7_14131
Regulog: PrpR - Alteromonadales
